Glutathione synthesis leads to Activation, 3-hydroxy-3-methylglutaryl-CoA reductase gene
Key event relationship 1374, AOP-Wiki
Upstream event: Glutathione synthesis
Downstream event: Activation, 3-hydroxy-3-methylglutaryl-CoA reductase gene

Part of:
- Perturbation of cholesterol and glutathione homeostasis leading to hepatotoxicity: Integrated multi-OMICS approach for building AOP (AOP 209)